Reaction: a reduced two electron carrier + 2,6-dichlorophenol = chloride + 2-chlorophenol + Acceptor
Not balanced or not checked.
Compounds:
- a reduced two electron carrier (MNXM36; metacycM:Donor-H2), H4*, charge 0, SMILES [H][*]([H])([H])[H]
- 2,6-dichlorophenol (MNXM8046; chebi:28457), C6H4Cl2O, charge 0, SMILES OC1=C(Cl)C=CC=C1Cl
- chloride (MNXM735978; chebi:17996), Cl, charge -1, SMILES [Cl-]
- 2-chlorophenol (MNXM8057; chebi:47083), C6H5ClO, charge 0, SMILES OC1=C(Cl)C=CC=C1
- Acceptor (MNXM8975; keggC:C00028)

The same reaction in each source database:
- MetaCyc: 2-chlorophenol + chloride + an oxidized electron carrier <= 2,6-dichlorophenol + a reduced two electron carrier
- ModelSEED: 2,6-Dichlorophenol + Donor-H2 = Cl- + 2-Chlorophenol + Acceptor

Names: RXN-10114.c
EC numbers: 1.21.99.M3; 1.97.1.-
Source identifiers: MetaCyc RXN-10114, ModelSEED rxn20865
MetaNetX MNXR116331
